Organism: Homo sapiens

Steps:

Step 1. L-aspartate + 2-oxoglutarate ↔ oxaloacetate + L-glutamate
Reaction: asp + 2-oxoglutarate <=> glt + oxaloacetate
Location: cytosol
Enzyme or catalyst: Aspartate aminotransferase, cytoplasmic (GOT1) | aspartate aminotransferase | Putative aspartate aminotransferase, cytoplasmic 2 (GOT1L1) | FABP-1 (GOT2) [mitochondrion] (EC 2.6.1.1)
Aspartate aminotransferase catalyzes the reversible transfer of an amino group to α-ketoglutarate, forming glutamate and oxaloacetate. This enzyme requires pyridoxal 5'-phosphate as a cofactor, which is covalently bound to the ε amino group of a lysyl residue on the enzyme. The reaction occurrs in two stages. The amino group of aspartate is transferred to the enzyme, aminating it and producing the corresponding keto acid, oxaloacetate. The amino group is then transferred to the accepting keto acid α-ketoglutarate, regenerating the enzyme and forming the amino acid product glutamate. The reaction uses a Ping Pong Bi Bi mechanism..
Evidence (PubMed): 7460273

Participating genes (4): GOT1, GOT1L1, GOT2, aspartate aminotransferase

Name of the pathway: aspartate biosynthesis
HumanCyc (Pathway Commons 12) ASPARTATESYN-PWY

Evidence (PubMed): 2225456